FCERI signaling pathway
Anti-Allergic and Anti-Inflammatory Signaling Mechanisms of Natural Compounds/Extracts in In Vitro System of RBL-2H3 Cell: A Systematic Review. Tekan S. Rana, et al. Cells. 2024 Aug;13(16). PMC11353167, F1

FCεRI signaling pathway. Created with BioRender.com

Text mining of the figure suggests these Homo sapiens genes: LAT, LYN, SYK, FYN, GRB2, GAB2, BCL10, MALT1
